Probable allantoicase (gene ALLC, UniProt Q2KIG4, BMDBP00801)

Organism: Bos taurus
Type: enzyme
General function: Involved in allantoicase activity
Specific function: The function of this enzyme is unclear as allantoicase activity is not known to exist in mammals.

Associated metabolites
Urea; (S)-Ureidoglycolic acid; Allantoic acid